# thioredoxin domain-containing protein 3
KEGG ortholog K19868
Symbol: NME8, TXNDC3

Diseases
* Primary ciliary dyskinesia (H00564)

Functional classification
* KEGG Orthology (KO) > Brite Hierarchies > Protein families: signaling and cellular processes > Cilium and associated proteins
* Cilium and associated proteins > Motile cilia and associated proteins > Dynein assembly factors

Genes in model organisms
* Homo sapiens (human): NME8
* Mus musculus (house mouse): Nme8
* Rattus norvegicus (rat): Nme8
* Danio rerio (zebrafish): nme9, 141376229

References
* Sadek CM et al. Sptrx-2, a fusion protein composed of one thioredoxin and three tandemly repeated NDP-kinase domains is expressed in human testis germ cells. Genes Cells 6:1077-90 (2001) doi:10.1046/j.1365-2443.2001.00484.x
